Organism: Homo sapiens

## Subunits
E3 ubiquitin-protein ligase CBL (CBL, UniProt P22681), EC 6.3.2.-. Participates in signal transduction in hematopoietic cells. Adapter protein that functions as a negative regulator of many signaling pathways that start from receptors at the cell surface. Acts as an E3 ubiquitin-protein ligase, which accepts ubiquitin from specific E2 ubiquitin-conjugating enzymes, and then transfers it to substrates promoting their degradation by the proteasome. Recognizes activated receptor tyrosine kinases, including PDGFA, EGF and CSF1, and terminates signaling
Epidermal growth factor receptor (EGFR, UniProt P00533), EC 2.7.10.1. Isoform 2 may act as an antagonist of EGF action
Growth factor receptor-bound protein 2 (GRB2, UniProt P62993). Isoform GRB3-3 does not bind to phosphorylated epidermal growth factor receptor (EGFR) but inhibits EGF-induced transactivation of a RAS-responsive element. Isoform GRB3-3 acts as a dominant negative protein over GRB2 and by suppressing proliferative signals, may trigger active programmed cell death

Enzyme or complex: EGFR-CBL-GRB2 complex